# BLK (BLK proto-oncogene, Src family tyrosine kinase)

Organism: Homo sapiens
Source: PhosphoSitePlus kinase-substrate dataset
Notation: residue and position, then seven residues on each side, with modifiable residues in lower case

Substrates (6):
- SACK1A (scaffolding CK1 anchoring protein A): Y138 EKssAtVyFQtVKHN in FAM83 (in vivo and in vitro)
- FCGR2C (Fc gamma receptor IIc (gene/pseudogene)): Y310 tDDDKNIyLTLPPND (in vitro)
- FCGR2A (Fc gamma receptor IIa): Y304 tDDDKNIyLTLPPND (in vitro); Y288 yEtADGGyMtLNPRA (in vitro)
- CGAS (cyclic GMP-AMP synthase): Y215 LLNTGSYyEHVKIsA in Mab-21 (in vivo)
- SOCS1 (suppressor of cytokine signaling 1): Y80 LLDACGFyWGPLSVH in SH2 (in vitro)
- FCGR2B (Fc gamma receptor IIb): Y292 GAENTITysLLMHPD (in vitro)
